Complex: TLR7-receptor complex
Species: Homo sapiens
Database: CORUM
Description: Unliganded TLR7 is monomeric and ligand binding induces TLR7 dimerization. The full-size TLR7 protein (140 kDa) undergoes post-ER proteolysis resulting in a C-terminal fragment of 75 kDa (PMID: 21402738). The C-terminal fragment remains associated with the N-terminal part of TLR7 to form a functional receptor in endosomes with two binding sites, one for guanosine and another for ssRNA polyuridines (PMID: 27742543; 34580855)
Synonyms: TLR7 receptor, activated form; TLR7 receptor dimer; Toll-like receptor 7
Functions: pattern recognition receptor signaling pathway; toll-like receptor signaling pathway; single-stranded RNA binding; endosome; defense response; immune response; toll-like receptor 7 signaling pathway
Drugs: Hydroxychloroquine (HCQ) is used to treat malaria and is also used as first line of treatment in patients with SLE and rheumatoid arthritis. HCQ inhibits proteolytic processing of endogenous TLR7 protein in human primary plasmacytoid dendritic cells (PMID: 34580855). Imiquimod acts as a toll-like receptor 7 agonist and is commonly used to treat warts. Addition of imiquimod to a TLR7 dimer changes an unfavorable interaction into a favorable one. (PMID: 24406029).
Cell line: in vitro system
Purification: molecular sieving; x-ray crystallography
Reference: PMID 27742543

Subunits (1):
- TLR7 (toll like receptor 7): Toll-like receptor 7
